PRIM1: pathway-derived functional interactions
Reactome functional interaction network. Organism: Homo sapiens.

- PRIM1 acts on and is acted on by [activation, catalysis, same complex, shared input] CTC1, STN1, TEN1.
- PRIM1 acts on and is acted on by [catalysis, same complex, shared input] POLA1, POLA2, PRIM2.
- PRIM1 is acted on by [activation, same complex, shared input] RPA1, RPA2, RPA3.
- PRIM1 is acted on by [activation] CDC45, CDC6, CDC7, CDK2, DBF4, MCM10, MCM2, MCM3, MCM4, MCM5, MCM6, MCM7, MCM8, ORC1, ORC2, ORC3, ORC4, ORC5, ORC6, RPA4.
- PRIM1 is acted on by [catalysis, same complex, shared input] POLD1, POLD2, POLD3, POLD4.
- PRIM1 is acted on by [catalysis] FEN1.
- PRIM1 is functionally linked, without direction, to [same complex, shared input] ACD, DNA2, PCNA, POLE, POLE2, POLE3, POLE4, POT1, RFC1, RFC2, RFC3, RFC4, RFC5, TERF1, TERF2, TERF2IP, TINF2.